A compound

Properties
* Formula: C25H40N7O17P3S
* Exact mass: 835.1414
* Mol weight: 835.61

Reactions
* this compound <=> Crotonoyl-CoA (R03031, EC 5.3.3.3)
* 4-Hydroxybutyryl-CoA <=> this compound + H2O (R05337)

Pathways
* Butanoate metabolism (map00650)
* Metabolic pathways (map01100)

Classification
* Lipids > FA  Fatty acyls > FA07 Fatty esters > FA0705 Fatty acyl CoAs

This compound is Vinylacetyl-CoA.
KEGG compound C02331
Also called: 3-Butenoyl-CoA; But-3-enoyl-CoA

Cross-references
* PubChem: 5381
* LIPIDMAPS: LMFA07050400
* NIKKAJI: J2.736.219B
